L-phenylalanine biosynthesis in Buchnera aphidicola subsp. Schizaphis graminum (strain Sg)

Class: Amino-acid biosynthesis

Sub-pathway: phenylpyruvate from prephenate
Step 1 of 1: Bifunctional chorismate mutase/prephenate dehydratase, gene pheA (BUsg_379), UniProt Q8K9F8, EC 5.4.99.5, 4.2.1.51
  chorismate = prephenate [RHEA:13897]
  prephenate + H(+) = 3-phenylpyruvate + CO2 + H2O [RHEA:21648]
  Location: Cytoplasm
  Evidence for the pathway: by similarity
